MNXR162597: Ribonucleoside-diphosphate reductase(GDP)(plasmoredoxin)

Reaction: Plasmoredoxin,oxidized + dGDP + H2O = Plasmoredoxin,reduced + GDP
Not balanced or not checked.
Compounds:
- Plasmoredoxin,oxidized (MNXM1094006; biggM:plrxox)
- dGDP (MNXM436; chebi:58595), C10H12N5O10P2, charge -3, SMILES NC1=NC2=C(N=CN2[C@H]2C[C@H](O)[C@@H](COP(=O)([O-])OP(=O)([O-])[O-])O2)C(=O)N1
- H2O (WATER; mnx:WATER), H2O, charge 0, SMILES [H]O[H]
- Plasmoredoxin,reduced (MNXM1094007; biggM:plrxrd)
- GDP (MNXM1103285; chebi:58189), C10H12N5O11P2, charge -3, SMILES NC1=NC2=C(N=CN2[C@@H]2O[C@H](COP(=O)([O-])OP(=O)([O-])[O-])[C@@H](O)[C@H]2O)C(=O)N1

The same reaction in each source database:
- BiGG RNDR2c (Ribonucleoside-diphosphate reductase(GDP)(plasmoredoxin)): DGDP C10H12N5O10P2 + H2O H2O + Plasmoredoxin,oxidized = GDP C10H12N5O11P2 + Plasmoredoxin,reduced
